vinclozolin (part 3 of 4)
Rattus norvegicus, Comparative Toxicogenomics Database, MeSH C025643

- Ptprn2, Rab23, Rab35, Rab3gap2, Rabgap1l, Rac2, Ranbp17, Rap1gap2, Rbfa, Rbms3, Retnlg, Rgs10, Rgsl1, Rn45s, Rn5s, Rnasel, Robo3, Rora, Rpl37al2, RT1-A1, RT1-M1-1-ps, Rusf1, Satb2, Scarna21, Sel1l2, Sema4b, Sh3pxd2a, Sh3rf2, Shroom1, Slc12a1, Slc13a3, Slc16a2, Slc5a2, Slc6a3, Slc8a1, Slco1a1, Smox, SNORA17, SNORA25, Snora62, Snx7, Sobp, Sorcs1, Sowaha, Spef2, Spo11, Stk3, Stk32c, Sult2a2, Sv2c, T2, Tbx21, Tenm4, Tmco1, Tnfaip8, Tp53bp2, Tpst2, Tshz3, Tspan12, Tstd1, Txn2, Uqcrq, Vav2, Vom1r59, Vom2r34, Washc2c, Wdcp, Wls, Zcchc7, Zfp410, Zfp451, Zfp704, Zfp819, Zfyve28, Zhx2 (PMID 31079544)
- Abca17, Abca5, Abcd4, Acaca, Actl6b, Amfr, Apoo, Arhgap22, Arpp21, Atp8a2, C7h12orf42, Cabin1, Cacnb2, Camkmt, Camta1, Ccdc186, Cd55, Cdc42bpa, Cdh5, Cdkn2b, Chd9, Chn1, Clip4, Clnk, Cmtm7, Cmtm8, Cnih3, Col5a1, Cpne6, Cpne8, Crx, Cyp2j10, Ddt, Dgkb, Dixdc1, Dnah11, Dnal1, Dynlt2, Efcab11, Efcab6, Eppin, Etl4, Exoc6b, Eya2, Faf1, Fam117a, Farp2, Fcgbp, Fgfr1, Foxn3, G3bp1, Gabrb3, Gabrr2, Galk2, Galnt12, Gda, Gdnf, Gk5, Gli2, Gnao1, Gramd1c, Grik4, Grk3, H3c15, Hal, Hbe1, Hbe2, Hbg1, Hephl1, Hist1h2an, Hnf4g, Hs6st3, Hspa12b, Igsf3, Inpp5k, Itgb3bp, Kcnab1, Kcnma1, Kdm3b, Kit, Klhl1, Klrb1a, Ksr2, Lamc1, Lgals8, Lipk, Lta4h, Lurap1, Luzp2, Map9, Mir568, Mir761, Mitf, Mtmr3, Mug2, Myrip, Nacc2, Nucleolin, Ndst3, Nrdc, Nrl, Nrp1, Nrxn1, Nsun6, Nuak1, Obscn, Or11g2, Or1i2, Or2ak6b, Or4a66b, Or6d13, Or8h10, Pard3, Pcp4l1, Pex12, Phf10, Pld1, Ppm1f, Ppp2ca, Prkch, Ptprz1, Rab7b, Rbm6, Rell1, Reln, Ric3, Rpl15, Rttn, Selenow, Semg1, Septin11, Serinc5, Sgsm1, Siah1, Slc16a10, Slc1a7, Slc2a13, Slc33a1, Slc35d1, Slc35f3, Slc8a3, Slco6b1, Smim14, Stag1, Sult6b2, Taf4, Tbc1d32, Tbx5, Tcf12, Tfpi (PMID 31682807)
- Tfr2, Tiam1, Tigit, Tll2, Tmem132d, Tmem250, Tmem45b, Tns1, Trpc3, Trpc7, Tubal3, Ube2k, Ube2u, Ubr2, Ucn3, Vgll2, Vsx2, Wars2, Wfdc6a, Xpnpep1, Zfp317, Zfp609 (PMID 31682807)
- Abcc12, Ces2j, Entrep2, Eps8l3, Fcgr2b, Gkn2, Gkn3, Gtf2f2, Ly49i2, Ly49s4, Myh10, Or51a7, Pirb, Rgl4, Rhbdd1, Rn5-8s, Slc18b1, Slfn9, Snx1, Ston2, Tbc1d14, Ttc21b, Ubash3b, Yap1, Zfp516 (PMID 30207508)

Vinclozolin results in increased methylation of promoter:
- Adcy7, Agpat1, Aox3, C11h21orf91, C1d, Ceacam9, Clip4, Ctrc, Cuedc1, Dhps, Dtwd2, Dtx4, Edn1, Gnpnat1, Gstt4, Hars1, Lamc3, Paep, Lif, Mcm5, Nfkbie, Nxf7, Or10p1, Or1b1, Or1e18, Or2g7, Or2l13c, Pcdha5, Plekhm1, Plpp3, Prom1, Rabl2, Rpl26, Rpl39, Selplg, Serf2, Sv2a, Sv2b, Unc5b, Vdac1, Vom1r102, Zrsr2-ps1 (PMID 22570695)
- Anxa1, Btbd16, Eef1d, Gpr33-ps1, Kcne2, Kcng1, Nmral1, Or4n5, Or4x5, Parp9, Prr13 (PMID 20927350)

Vinclozolin results in increased expression of protein:
- Actb, Akap4, Aldh2, Pdia3, Pebp1 (PMID 20616205)
- Cyp1a1, Cyp1b1, Cyp2e1, Cyp3a2, Cyp3a23-3a1 (PMID 25929820)
- Cyp1a2, Cyp2a1, Cyp2b1, Cyp2b2 (PMID 7986207)
- Fshb, Lhb (PMID 12563111)
- Cyp11a1 (PMID 14967917)
- Cyp19a1 (PMID 22285353)
- Dnmt3b (PMID 20056826)
- Egf (PMID 29863768)

Vinclozolin affects the methylation of gene:
- Edn3, Heatr1, Kalrn, Kcnh8, Me3, Mycbp2, Pank1 (PMID 31682807)
- Cish (PMID 15933200)
- Slc39a11 (PMID 30207508)

Vinclozolin results in decreased expression of protein:
- Aldh3a2, Mdh2, Naa50 (PMID 20616205)
- Dnmt1, Dnmt3l (PMID 20056826)
- Fshb (PMID 19672408)
- Tshb (PMID 17980475)

Vinclozolin affects the expression of:
- Enam, Klk4 (PMID 27352425)
- Palm2akap2 (PMID 19015723)

Vinclozolin metabolite results in increased expression of mRNA:
- Cyp19a1, Hsd17b1 (PMID 23326527)

Vinclozolin binds to protein:
- Ar (PMID 14565775)

Vinclozolin results in increased expression of mRNA alternative form:
- Esr1 (PMID 17980475)

Vinclozolin results in increased secretion of protein:
- Lhb (PMID 19564212)

Vinclozolin affects the localization of protein:
- Rela (PMID 20056826)

Interactions in context:
- [Dibutyl Phthalate co-treated with Diethylhexyl Phthalate co-treated with vinclozolin co-treated with prochloraz co-treated with procymidone co-treated with Linuron co-treated with epoxiconazole co-treated with Dichlorodiphenyl Dichloroethylene] results in decreased expression of ACTN1 mRNA (PMID 25607892)
- [Genistein co-treated with vinclozolin] results in increased expression of ACTN2 mRNA (PMID 23160963)
- [Genistein co-treated with vinclozolin] affects the expression of AR mRNA (PMID 23410115)
- [Genistein co-treated with vinclozolin] results in decreased expression of AR mRNA (PMID 29863768)
- vinclozolin affects the localization of and affects the activity of AR protein (PMID 10188192)
- vinclozolin binds to and results in decreased activity of AR protein (PMID 14687758, 16417039, 18315717)
- vinclozolin inhibits the reaction [Testosterone affects the localization of and results in increased activity of AR protein] (PMID 27684650)
- vinclozolin metabolite binds to and affects the activity of AR protein (PMID 10188192)
- [Dibutyl Phthalate co-treated with Diethylhexyl Phthalate co-treated with vinclozolin co-treated with prochloraz co-treated with procymidone co-treated with Linuron co-treated with epoxiconazole co-treated with Dichlorodiphenyl Dichloroethylene] results in decreased expression of BACE1 mRNA (PMID 25607892)
- [Dibutyl Phthalate co-treated with Diethylhexyl Phthalate co-treated with vinclozolin co-treated with prochloraz co-treated with procymidone co-treated with Linuron co-treated with epoxiconazole co-treated with Dichlorodiphenyl Dichloroethylene] results in increased expression of BACE2 mRNA (PMID 25607892)
- [Dibutyl Phthalate co-treated with Diethylhexyl Phthalate co-treated with vinclozolin co-treated with prochloraz co-treated with procymidone co-treated with Linuron co-treated with epoxiconazole co-treated with Dichlorodiphenyl Dichloroethylene] results in decreased expression of BDNF mRNA (PMID 25607892)
- [Dibutyl Phthalate co-treated with Diethylhexyl Phthalate co-treated with vinclozolin co-treated with prochloraz co-treated with procymidone co-treated with Linuron co-treated with epoxiconazole co-treated with Dichlorodiphenyl Dichloroethylene] results in increased expression of BSN mRNA (PMID 25607892)
- [vinclozolin co-treated with procymidone co-treated with Flutamide] results in increased expression of C3 mRNA (PMID 17420220)
- [Dibutyl Phthalate co-treated with Diethylhexyl Phthalate co-treated with vinclozolin co-treated with prochloraz co-treated with procymidone co-treated with Linuron co-treated with epoxiconazole co-treated with Dichlorodiphenyl Dichloroethylene] results in increased expression of CACNA1A mRNA (PMID 25607892)
- [Dibutyl Phthalate co-treated with Diethylhexyl Phthalate co-treated with vinclozolin co-treated with prochloraz co-treated with procymidone co-treated with Linuron co-treated with epoxiconazole co-treated with Dichlorodiphenyl Dichloroethylene] results in increased expression of CACNA1B mRNA (PMID 25607892)
- [Dibutyl Phthalate co-treated with Diethylhexyl Phthalate co-treated with vinclozolin co-treated with prochloraz co-treated with procymidone co-treated with Linuron co-treated with epoxiconazole co-treated with Dichlorodiphenyl Dichloroethylene] results in increased expression of CACNA1C mRNA (PMID 25607892)
- [Dibutyl Phthalate co-treated with Diethylhexyl Phthalate co-treated with vinclozolin co-treated with prochloraz co-treated with procymidone co-treated with Linuron co-treated with epoxiconazole co-treated with Dichlorodiphenyl Dichloroethylene] results in increased expression of CACNA1D mRNA (PMID 25607892)
- [Dibutyl Phthalate co-treated with Diethylhexyl Phthalate co-treated with vinclozolin co-treated with prochloraz co-treated with procymidone co-treated with Linuron co-treated with epoxiconazole co-treated with Dichlorodiphenyl Dichloroethylene] results in increased expression of CACNA1G mRNA (PMID 25607892)
- [Dibutyl Phthalate co-treated with Diethylhexyl Phthalate co-treated with vinclozolin co-treated with prochloraz co-treated with procymidone co-treated with Linuron co-treated with epoxiconazole co-treated with Dichlorodiphenyl Dichloroethylene] results in decreased expression of CACNA1I mRNA (PMID 25607892)
- [Dibutyl Phthalate co-treated with Diethylhexyl Phthalate co-treated with vinclozolin co-treated with prochloraz co-treated with procymidone co-treated with Linuron co-treated with epoxiconazole co-treated with Dichlorodiphenyl Dichloroethylene] affects the expression of CACNA2D3 mRNA (PMID 25607892)
- [Dibutyl Phthalate co-treated with Diethylhexyl Phthalate co-treated with vinclozolin co-treated with prochloraz co-treated with procymidone co-treated with Linuron co-treated with epoxiconazole co-treated with Dichlorodiphenyl Dichloroethylene] results in increased expression of CACNB1 mRNA (PMID 25607892)
- [Dibutyl Phthalate co-treated with Diethylhexyl Phthalate co-treated with vinclozolin co-treated with prochloraz co-treated with procymidone co-treated with Linuron co-treated with epoxiconazole co-treated with Dichlorodiphenyl Dichloroethylene] results in increased expression of CACNB3 mRNA (PMID 25607892)
- [Dibutyl Phthalate co-treated with Diethylhexyl Phthalate co-treated with vinclozolin co-treated with prochloraz co-treated with procymidone co-treated with Linuron co-treated with epoxiconazole co-treated with Dichlorodiphenyl Dichloroethylene] results in decreased expression of CACNG2 mRNA (PMID 25607892)
- [Dibutyl Phthalate co-treated with Diethylhexyl Phthalate co-treated with vinclozolin co-treated with prochloraz co-treated with procymidone co-treated with Linuron co-treated with epoxiconazole co-treated with Dichlorodiphenyl Dichloroethylene] results in decreased expression of CACNG6 mRNA (PMID 25607892)
- [Dibutyl Phthalate co-treated with Diethylhexyl Phthalate co-treated with vinclozolin co-treated with prochloraz co-treated with procymidone co-treated with Linuron co-treated with epoxiconazole co-treated with Dichlorodiphenyl Dichloroethylene] results in increased expression of CACNG7 mRNA (PMID 25607892)
- [Dibutyl Phthalate co-treated with Diethylhexyl Phthalate co-treated with vinclozolin co-treated with prochloraz co-treated with procymidone co-treated with Linuron co-treated with epoxiconazole co-treated with Dichlorodiphenyl Dichloroethylene] results in decreased expression of CADM1 mRNA (PMID 25607892)
- [Dibutyl Phthalate co-treated with Diethylhexyl Phthalate co-treated with vinclozolin co-treated with prochloraz co-treated with procymidone co-treated with Linuron co-treated with epoxiconazole co-treated with Dichlorodiphenyl Dichloroethylene] results in increased expression of CAMK2B mRNA (PMID 25607892)
- [Dibutyl Phthalate co-treated with Diethylhexyl Phthalate co-treated with vinclozolin co-treated with prochloraz co-treated with procymidone co-treated with Linuron co-treated with epoxiconazole co-treated with Dichlorodiphenyl Dichloroethylene] affects the expression of CAMK2G mRNA (PMID 25607892)
- [vinclozolin co-treated with Genistein] results in increased expression of CAR6 mRNA (PMID 23410115)
- [Genistein co-treated with vinclozolin] results in increased expression of CASQ1 mRNA (PMID 23160963)
- [Genistein co-treated with vinclozolin] results in decreased expression of CCNB1 mRNA (PMID 23160963)
- [Dibutyl Phthalate co-treated with Diethylhexyl Phthalate co-treated with vinclozolin co-treated with prochloraz co-treated with procymidone co-treated with Linuron co-treated with epoxiconazole co-treated with Dichlorodiphenyl Dichloroethylene] results in decreased expression of CD44 mRNA (PMID 25607892)
- [Dibutyl Phthalate co-treated with Diethylhexyl Phthalate co-treated with vinclozolin co-treated with prochloraz co-treated with procymidone co-treated with Linuron co-treated with epoxiconazole co-treated with Dichlorodiphenyl Dichloroethylene] results in increased expression of CD81 mRNA (PMID 25607892)
- [Genistein co-treated with vinclozolin] results in decreased expression of CDC20 mRNA (PMID 23160963)
- [Dibutyl Phthalate co-treated with Diethylhexyl Phthalate co-treated with vinclozolin co-treated with prochloraz co-treated with procymidone co-treated with Linuron co-treated with epoxiconazole co-treated with Dichlorodiphenyl Dichloroethylene] results in increased expression of CHGA mRNA (PMID 25607892)
- [Genistein co-treated with vinclozolin] results in increased expression of CKM mRNA (PMID 23160963)
- [vinclozolin co-treated with procymidone] results in increased expression of CLU mRNA (PMID 12563111)
- vinclozolin inhibits the reaction [Testosterone Propionate results in decreased expression of CLU mRNA] (PMID 11376863)
- [Genistein co-treated with vinclozolin] results in decreased expression of CSN2 mRNA (PMID 23160963)
- Genistein promotes the reaction [vinclozolin results in increased expression of CSN2 mRNA] (PMID 23160963)
- [vinclozolin co-treated with Genistein] results in decreased expression of CST3 mRNA (PMID 23410115)
- [Dibutyl Phthalate co-treated with Diethylhexyl Phthalate co-treated with vinclozolin co-treated with prochloraz co-treated with procymidone co-treated with Linuron co-treated with epoxiconazole co-treated with Dichlorodiphenyl Dichloroethylene] results in decreased expression of CYP19A1 mRNA (PMID 25607892)
- [vinclozolin co-treated with 8-Bromo Cyclic Adenosine Monophosphate] results in increased expression of CYP19A1 mRNA (PMID 22120136)
- [vinclozolin co-treated with LHB protein] results in increased expression of CYP19A1 mRNA (PMID 22120136)
- vinclozolin promotes the reaction [FSHB protein results in increased activity of CYP19A1 protein] (PMID 22120136)
- [Genistein co-treated with vinclozolin] results in increased expression of CYP24A1 mRNA (PMID 23160963)
- CYP3A2 protein affects the chemical synthesis of vinclozolin metabolite (PMID 22002493)
- [Dibutyl Phthalate co-treated with Diethylhexyl Phthalate co-treated with vinclozolin co-treated with prochloraz co-treated with procymidone co-treated with Linuron co-treated with epoxiconazole co-treated with Dichlorodiphenyl Dichloroethylene] results in decreased expression of DCC mRNA (PMID 25607892)
- [Dibutyl Phthalate co-treated with Diethylhexyl Phthalate co-treated with vinclozolin co-treated with prochloraz co-treated with procymidone co-treated with Linuron co-treated with epoxiconazole co-treated with Dichlorodiphenyl Dichloroethylene] results in decreased expression of DLG1 mRNA (PMID 25607892)
- [Dibutyl Phthalate co-treated with Diethylhexyl Phthalate co-treated with vinclozolin co-treated with prochloraz co-treated with procymidone co-treated with Linuron co-treated with epoxiconazole co-treated with Dichlorodiphenyl Dichloroethylene] affects the expression of DLG4 mRNA (PMID 25607892)
- [Dibutyl Phthalate co-treated with Diethylhexyl Phthalate co-treated with vinclozolin co-treated with prochloraz co-treated with procymidone co-treated with Linuron co-treated with epoxiconazole co-treated with Dichlorodiphenyl Dichloroethylene] results in increased expression of DLG4 mRNA (PMID 25607892)
- [Dibutyl Phthalate co-treated with Diethylhexyl Phthalate co-treated with vinclozolin co-treated with prochloraz co-treated with procymidone co-treated with Linuron co-treated with epoxiconazole co-treated with Dichlorodiphenyl Dichloroethylene] results in increased expression of DLGAP3 mRNA (PMID 25607892)
- [Dibutyl Phthalate co-treated with Diethylhexyl Phthalate co-treated with vinclozolin co-treated with prochloraz co-treated with procymidone co-treated with Linuron co-treated with epoxiconazole co-treated with Dichlorodiphenyl Dichloroethylene] results in increased expression of DLGAP4 mRNA (PMID 25607892)
- [Testosterone co-treated with vinclozolin] results in increased expression of DNMT1 mRNA (PMID 20056826)
- Testosterone inhibits the reaction [vinclozolin results in decreased expression of DNMT1 mRNA] (PMID 20056826)
- [Testosterone co-treated with vinclozolin] results in increased expression of DNMT3A mRNA (PMID 20056826)
- [Testosterone co-treated with vinclozolin] results in increased expression of DNMT3B mRNA (PMID 20056826)
- [Testosterone co-treated with vinclozolin] results in increased expression of DNMT3B protein (PMID 20056826)
- [Testosterone co-treated with vinclozolin] results in decreased expression of DNMT3L mRNA (PMID 20056826)
- [Testosterone co-treated with vinclozolin] results in decreased expression of DNMT3L protein (PMID 20056826)
- [Testosterone co-treated with vinclozolin] results in increased expression of DNMT3L mRNA (PMID 20056826)
- [Dibutyl Phthalate co-treated with Diethylhexyl Phthalate co-treated with vinclozolin co-treated with prochloraz co-treated with procymidone co-treated with Linuron co-treated with epoxiconazole co-treated with Dichlorodiphenyl Dichloroethylene] results in increased expression of DOC2A mRNA (PMID 25607892)
- [Dibutyl Phthalate co-treated with Diethylhexyl Phthalate co-treated with vinclozolin co-treated with prochloraz co-treated with procymidone co-treated with Linuron co-treated with epoxiconazole co-treated with Dichlorodiphenyl Dichloroethylene] results in decreased expression of DPP10 mRNA (PMID 25607892)
- [Dibutyl Phthalate co-treated with Diethylhexyl Phthalate co-treated with vinclozolin co-treated with prochloraz co-treated with procymidone co-treated with Linuron co-treated with epoxiconazole co-treated with Dichlorodiphenyl Dichloroethylene] results in increased expression of DPP6 mRNA (PMID 25607892)
- [Dibutyl Phthalate co-treated with Diethylhexyl Phthalate co-treated with vinclozolin co-treated with prochloraz co-treated with procymidone co-treated with Linuron co-treated with epoxiconazole co-treated with Dichlorodiphenyl Dichloroethylene] results in decreased expression of DPYD mRNA (PMID 25607892)
- [Dibutyl Phthalate co-treated with Diethylhexyl Phthalate co-treated with vinclozolin co-treated with prochloraz co-treated with procymidone co-treated with Linuron co-treated with epoxiconazole co-treated with Dichlorodiphenyl Dichloroethylene] results in decreased expression of EGF mRNA (PMID 25607892)
- [Genistein co-treated with vinclozolin] results in decreased expression of EGF mRNA (PMID 22317923, 23410115)
- [Dibutyl Phthalate co-treated with Diethylhexyl Phthalate co-treated with vinclozolin co-treated with prochloraz co-treated with procymidone co-treated with Linuron co-treated with epoxiconazole co-treated with Dichlorodiphenyl Dichloroethylene] results in decreased expression of EGFR mRNA (PMID 25607892)
- [Genistein co-treated with vinclozolin] results in increased expression of ELF5 mRNA (PMID 23160963)
- [Dibutyl Phthalate co-treated with Diethylhexyl Phthalate co-treated with vinclozolin co-treated with prochloraz co-treated with procymidone co-treated with Linuron co-treated with epoxiconazole co-treated with Dichlorodiphenyl Dichloroethylene] results in increased expression of ERBB2 mRNA (PMID 25607892)
- [Dibutyl Phthalate co-treated with Diethylhexyl Phthalate co-treated with vinclozolin co-treated with prochloraz co-treated with procymidone co-treated with Linuron co-treated with epoxiconazole co-treated with Dichlorodiphenyl Dichloroethylene] results in decreased expression of ERBB3 mRNA (PMID 25607892)
- [Dibutyl Phthalate co-treated with Diethylhexyl Phthalate co-treated with vinclozolin co-treated with prochloraz co-treated with procymidone co-treated with Linuron co-treated with epoxiconazole co-treated with Dichlorodiphenyl Dichloroethylene] results in decreased expression of ERBB4 mRNA (PMID 25607892)
- [Dibutyl Phthalate co-treated with Diethylhexyl Phthalate co-treated with vinclozolin co-treated with prochloraz co-treated with procymidone co-treated with Linuron co-treated with epoxiconazole co-treated with Dichlorodiphenyl Dichloroethylene] results in increased expression of ERBB4 mRNA (PMID 25607892)
- [Genistein co-treated with vinclozolin] results in increased expression of FABP3 mRNA (PMID 23160963)
- [Dibutyl Phthalate co-treated with Diethylhexyl Phthalate co-treated with vinclozolin co-treated with prochloraz co-treated with procymidone co-treated with Linuron co-treated with epoxiconazole co-treated with Dichlorodiphenyl Dichloroethylene] results in increased expression of FMR1 mRNA (PMID 25607892)
- [vinclozolin co-treated with Genistein] results in decreased expression of FSHB protein (PMID 19672408)
- [vinclozolin co-treated with procymidone] results in increased expression of FSHB protein (PMID 12563111)
- [Dibutyl Phthalate co-treated with Diethylhexyl Phthalate co-treated with vinclozolin co-treated with prochloraz co-treated with procymidone co-treated with Linuron co-treated with epoxiconazole co-treated with Dichlorodiphenyl Dichloroethylene] results in increased expression of FYN mRNA (PMID 25607892)
- [Dibutyl Phthalate co-treated with Diethylhexyl Phthalate co-treated with vinclozolin co-treated with prochloraz co-treated with procymidone co-treated with Linuron co-treated with epoxiconazole co-treated with Dichlorodiphenyl Dichloroethylene] results in decreased expression of GABRA4 mRNA (PMID 25607892)
- [Dibutyl Phthalate co-treated with Diethylhexyl Phthalate co-treated with vinclozolin co-treated with prochloraz co-treated with procymidone co-treated with Linuron co-treated with epoxiconazole co-treated with Dichlorodiphenyl Dichloroethylene] results in decreased expression of GABRB1 mRNA (PMID 25607892)
- [Dibutyl Phthalate co-treated with Diethylhexyl Phthalate co-treated with vinclozolin co-treated with prochloraz co-treated with procymidone co-treated with Linuron co-treated with epoxiconazole co-treated with Dichlorodiphenyl Dichloroethylene] results in decreased expression of GDNF mRNA (PMID 25607892)
- vinclozolin results in increased phosphorylation of and affects the localization of GJA1 protein (PMID 27413106)
- [Dibutyl Phthalate co-treated with Diethylhexyl Phthalate co-treated with vinclozolin co-treated with prochloraz co-treated with procymidone co-treated with Linuron co-treated with epoxiconazole co-treated with Dichlorodiphenyl Dichloroethylene] results in decreased expression of GLS mRNA (PMID 25607892)
- [Dibutyl Phthalate co-treated with Diethylhexyl Phthalate co-treated with vinclozolin co-treated with prochloraz co-treated with procymidone co-treated with Linuron co-treated with epoxiconazole co-treated with Dichlorodiphenyl Dichloroethylene] results in decreased expression of GRIA2 mRNA (PMID 25607892)
- [Dibutyl Phthalate co-treated with Diethylhexyl Phthalate co-treated with vinclozolin co-treated with prochloraz co-treated with procymidone co-treated with Linuron co-treated with epoxiconazole co-treated with Dichlorodiphenyl Dichloroethylene] results in decreased expression of GRIA4 mRNA (PMID 25607892)
- [Dibutyl Phthalate co-treated with Diethylhexyl Phthalate co-treated with vinclozolin co-treated with prochloraz co-treated with procymidone co-treated with Linuron co-treated with epoxiconazole co-treated with Dichlorodiphenyl Dichloroethylene] results in increased expression of GRIK1 mRNA (PMID 25607892)
